Reaction: acetoacetyl-CoA + H(+) + NADPH = (3S)-3-hydroxybutanoyl-CoA + NADP(+)
Mass and charge balanced.

The same reaction in each source database:
- BiGG: (S)-3-Hydroxybutanoyl-CoA + Nicotinamide adenine dinucleotide phosphate = Acetoacetyl-CoA + H+ + Nicotinamide adenine dinucleotide phosphate - reduced
- BiGG: Nicotinamide adenine dinucleotide phosphate + (S)-3-Hydroxybutanoyl-CoA = Acetoacetyl-CoA + H+ + Nicotinamide adenine dinucleotide phosphate - reduced
- KEGG: (S)-3-Hydroxybutanoyl-CoA + NADP+ <=> Acetoacetyl-CoA + NADPH + H+
- MetaCyc: (S)-3-hydroxybutanoyl-CoA + NADP+ <= acetoacetyl-CoA + NADPH + H+
- Rhea: (3S)-3-hydroxybutanoyl-CoA + NADP(+) = acetoacetyl-CoA + NADPH + H(+)
- SABIO-RK: NADP+ + (S)-3-Hydroxybutanoyl-CoA = H+ + NADPH + Acetoacetyl-CoA
- ModelSEED: NADP + (S)-3-Hydroxybutyryl-CoA = NADPH + H+ + Acetoacetyl-CoA
- ModelSEED: NADPH + H+ + Acetoacetyl-CoA = NADP + (S)-3-Hydroxybutyryl-CoA
- VMH: Nicotinamide adenine dinucleotide phosphate - reduced + h + Acetoacetyl-CoA => Nicotinamide adenine dinucleotide phosphate + (S)-3-hydroxybutanoyl-CoA(4-)

Names: 3-Hydroxybutanoyl-CoA:NADP+ oxidoreductase; 3-Hydroxybutanoyl-CoA:NADP+ oxidoreductase, mitochondria; (S)-3-hydroxybutanoyl-CoA:NADP+ oxidoreductase; (S)-3-Hydroxybutanoyl-CoA:NADP+ oxidoreductase; 3-hydroxybutyryl-CoA dehydrogenase; BHBD; L(+)-3-hydroxybutyryl-CoA dehydrogenase; L-(+)-3-hydroxybutyryl-CoA dehydrogenase; R01976; beta-hydroxybutyryl coenzyme A dehydrogenase; beta-hydroxybutyryl-CoA dehydrogenase; dehydrogenase, L-3-hydroxybutyryl coenzyme A (nicotinamide adenine dinucleotide phosphate); rxn92_x; R_HBCO_LPAREN_nadp_RPAREN_m; 3-hydroxyacyl-CoA dehydrogenase
EC numbers: 1.1.1.157 (3-hydroxybutyryl-CoA dehydrogenase); 1.1.1.35 (3-hydroxyacyl-CoA dehydrogenase)
Source identifiers: BiGG HBCO_nadp, BiGG HBCO_nadp_m, KEGG R01976, MetaCyc 3-HYDROXYBUTYRYL-COA-DEHYDROGENASE-RXN, Rhea 16197, SABIO-RK 2019, ModelSEED rxn01452, ModelSEED rxn32364, ModelSEED rxn34632, VMH PHPB2, VMH PHPB2i
MetaNetX MNXR191961
